Relations of Homo sapiens ESS2 in Comparative Toxicogenomics Database, through Pathway Commons

ESS2 is affected by 2,2',4,4'-Tetrabromodiphenyl ether [PMID 19095052]; 2,3,7,8-tetrachlorodibenzodioxine [PMID 11489354]; FR900359 [PMID 37730182]; N(alpha)-methyl-L-tryptophan [PMID 31054353]; N,N,N',N'-tetrakis(2-pyridylmethyl)ethylenediamine [PMID 12756304]; Selenium [PMID 19244175]; Vitamin E [PMID 19244175]; aristolochic acid A [PMID 33212167]; atrazine [PMID 22378314]; caffeine [PMID 35688186]; cobalt dichloride [PMID 19376846]; coumarin [PMID 35688186]; cyclosporin A [PMID 25562108]; doxorubicin [PMID 29803840]; lead(0) [PMID 19921347]; methyl methanesulfonate [PMID 23649840]; quercetin [PMID 35688186]; sulindac [PMID 11906190]; tert-butyl hydroperoxide [PMID 15336504]; urethane [PMID 28818685]; valproic acid [PMID 21427059, 28001369].